22-hydroxycholesterol
Bos taurus, Comparative Toxicogenomics Database, MeSH C003585

Effects on cell and tissue processes:
- 22-hydroxycholesterol results in decreased xenobiotic metabolic process, in Adrenal Cortex, Mitochondria (PMID 24382416)
- [22-hydroxycholesterol results in decreased xenobiotic metabolic process] which results in decreased chemical synthesis of 17,20-dihydroxyvitamin D2, in Adrenal Cortex, Mitochondria (PMID 24382416)
- [22-hydroxycholesterol results in decreased xenobiotic metabolic process] which results in decreased hydroxylation of 1 alpha-hydroxyergocalciferol, in Adrenal Cortex, Mitochondria (PMID 24382416)
- [22-hydroxycholesterol results in decreased xenobiotic metabolic process] which results in decreased hydroxylation of 20-hydroxyvitamin D2, in Adrenal Cortex, Mitochondria (PMID 24382416)
- [22-hydroxycholesterol results in decreased xenobiotic metabolic process] which results in decreased metabolism of Ergocalciferols, in Adrenal Cortex, Mitochondria (PMID 24382416)
